Caption: TB Treatment follow-up pathway, (Clinic and Hospital) 2018. EHT = Environmental health technician; TB = Tuberculosis; BP=Blood Pressure; Ht = Height; Wt = Weight; Temp = Temperature; Lab = Laboratory; DSTB = drug sensitive TB; DRTB = drug resistant TB; U&E + Creat = urea and electrolytes + creatinine; ECG = electrocardiogram; FU = follow up; qns = questions; LFT = liver function test; TSH = thyroid stimulating hormone
Paper: A feasibility study using time-driven activity-based costing as a management tool for provider cost estimation: lessons from the national TB control program in Zimbabwe in 2018. J. Chirenda, et al. BMC Health Serv Res. 2021;21:242. PMC7977596, F3
Pathway figure: TB Treatment follow-up pathway, (Clinic and Hospital) 2018
